Curated chemical-gene interactions, Comparative Toxicogenomics Database (part 81 of 110)
Organism: Homo sapiens

- [NOG protein co-treated with Phenylmercuric Acetate co-treated with the compound co-treated with 4-(5-benzo(1,3)dioxol-5-yl-4-pyridin-2-yl-1H-imidazol-2-yl)benzamide] results in decreased expression of RBP7 mRNA (PMID 27188386)
- [NOG protein co-treated with Phenylmercuric Acetate co-treated with the compound co-treated with 4-(5-benzo(1,3)dioxol-5-yl-4-pyridin-2-yl-1H-imidazol-2-yl)benzamide] results in decreased expression of RCBTB2 mRNA (PMID 27188386)
- [NOG protein co-treated with Phenylmercuric Acetate co-treated with the compound co-treated with 4-(5-benzo(1,3)dioxol-5-yl-4-pyridin-2-yl-1H-imidazol-2-yl)benzamide] results in decreased expression of RCOR2 mRNA (PMID 27188386)
- [NOG protein co-treated with Phenylmercuric Acetate co-treated with the compound co-treated with 4-(5-benzo(1,3)dioxol-5-yl-4-pyridin-2-yl-1H-imidazol-2-yl)benzamide] results in decreased expression of RDM1 mRNA (PMID 27188386)
- [NOG protein co-treated with Phenylmercuric Acetate co-treated with the compound co-treated with 4-(5-benzo(1,3)dioxol-5-yl-4-pyridin-2-yl-1H-imidazol-2-yl)benzamide] results in decreased expression of RECK mRNA (PMID 27188386)
- [NOG protein co-treated with Phenylmercuric Acetate co-treated with the compound co-treated with 4-(5-benzo(1,3)dioxol-5-yl-4-pyridin-2-yl-1H-imidazol-2-yl)benzamide] results in decreased expression of REEP6 mRNA (PMID 27188386)
- [NOG protein co-treated with Phenylmercuric Acetate co-treated with the compound co-treated with 4-(5-benzo(1,3)dioxol-5-yl-4-pyridin-2-yl-1H-imidazol-2-yl)benzamide] results in decreased expression of REPS2 mRNA (PMID 27188386)
- [NOG protein co-treated with Phenylmercuric Acetate co-treated with the compound co-treated with 4-(5-benzo(1,3)dioxol-5-yl-4-pyridin-2-yl-1H-imidazol-2-yl)benzamide] results in decreased expression of RET mRNA (PMID 27188386)
- [NOG protein co-treated with Phenylmercuric Acetate co-treated with the compound co-treated with 4-(5-benzo(1,3)dioxol-5-yl-4-pyridin-2-yl-1H-imidazol-2-yl)benzamide] results in decreased expression of RFLNA mRNA (PMID 27188386)
- [NOG protein co-treated with Phenylmercuric Acetate co-treated with the compound co-treated with 4-(5-benzo(1,3)dioxol-5-yl-4-pyridin-2-yl-1H-imidazol-2-yl)benzamide] results in decreased expression of RFLNB mRNA (PMID 27188386)
- [NOG protein co-treated with Phenylmercuric Acetate co-treated with the compound co-treated with 4-(5-benzo(1,3)dioxol-5-yl-4-pyridin-2-yl-1H-imidazol-2-yl)benzamide] results in decreased expression of RFX2 mRNA (PMID 27188386)
- [NOG protein co-treated with Phenylmercuric Acetate co-treated with the compound co-treated with 4-(5-benzo(1,3)dioxol-5-yl-4-pyridin-2-yl-1H-imidazol-2-yl)benzamide] results in decreased expression of RGMA mRNA (PMID 27188386)
- [NOG protein co-treated with Phenylmercuric Acetate co-treated with the compound co-treated with 4-(5-benzo(1,3)dioxol-5-yl-4-pyridin-2-yl-1H-imidazol-2-yl)benzamide] results in decreased expression of RGMB mRNA (PMID 27188386)
- [NOG protein co-treated with Phenylmercuric Acetate co-treated with the compound co-treated with 4-(5-benzo(1,3)dioxol-5-yl-4-pyridin-2-yl-1H-imidazol-2-yl)benzamide] results in decreased expression of RGN mRNA (PMID 27188386)
- [NOG protein co-treated with Phenylmercuric Acetate co-treated with the compound co-treated with 4-(5-benzo(1,3)dioxol-5-yl-4-pyridin-2-yl-1H-imidazol-2-yl)benzamide] results in decreased expression of RGS17 mRNA (PMID 27188386)
- [NOG protein co-treated with Phenylmercuric Acetate co-treated with the compound co-treated with 4-(5-benzo(1,3)dioxol-5-yl-4-pyridin-2-yl-1H-imidazol-2-yl)benzamide] results in decreased expression of RHBDL3 mRNA (PMID 27188386)
- [NOG protein co-treated with Phenylmercuric Acetate co-treated with the compound co-treated with 4-(5-benzo(1,3)dioxol-5-yl-4-pyridin-2-yl-1H-imidazol-2-yl)benzamide] results in decreased expression of RHEBL1 mRNA (PMID 27188386)
- [NOG protein co-treated with Phenylmercuric Acetate co-treated with the compound co-treated with 4-(5-benzo(1,3)dioxol-5-yl-4-pyridin-2-yl-1H-imidazol-2-yl)benzamide] results in decreased expression of RHNO1 mRNA (PMID 27188386)
- [NOG protein co-treated with Phenylmercuric Acetate co-treated with the compound co-treated with 4-(5-benzo(1,3)dioxol-5-yl-4-pyridin-2-yl-1H-imidazol-2-yl)benzamide] results in decreased expression of RHOH mRNA (PMID 27188386)
- [NOG protein co-treated with Phenylmercuric Acetate co-treated with the compound co-treated with 4-(5-benzo(1,3)dioxol-5-yl-4-pyridin-2-yl-1H-imidazol-2-yl)benzamide] results in decreased expression of RHOU mRNA (PMID 27188386)
- [NOG protein co-treated with Phenylmercuric Acetate co-treated with the compound co-treated with 4-(5-benzo(1,3)dioxol-5-yl-4-pyridin-2-yl-1H-imidazol-2-yl)benzamide] results in decreased expression of RIMS3 mRNA (PMID 27188386)
- [NOG protein co-treated with Phenylmercuric Acetate co-treated with the compound co-treated with 4-(5-benzo(1,3)dioxol-5-yl-4-pyridin-2-yl-1H-imidazol-2-yl)benzamide] results in decreased expression of RIMS4 mRNA (PMID 27188386)
- [NOG protein co-treated with Phenylmercuric Acetate co-treated with the compound co-treated with 4-(5-benzo(1,3)dioxol-5-yl-4-pyridin-2-yl-1H-imidazol-2-yl)benzamide] results in decreased expression of RIPPLY3 mRNA (PMID 27188386)
- [NOG protein co-treated with Phenylmercuric Acetate co-treated with the compound co-treated with 4-(5-benzo(1,3)dioxol-5-yl-4-pyridin-2-yl-1H-imidazol-2-yl)benzamide] results in decreased expression of RMI2 mRNA (PMID 27188386)
- [NOG protein co-treated with Phenylmercuric Acetate co-treated with the compound co-treated with 4-(5-benzo(1,3)dioxol-5-yl-4-pyridin-2-yl-1H-imidazol-2-yl)benzamide] results in decreased expression of RMP64 mRNA (PMID 27188386)
- [NOG protein co-treated with Phenylmercuric Acetate co-treated with the compound co-treated with 4-(5-benzo(1,3)dioxol-5-yl-4-pyridin-2-yl-1H-imidazol-2-yl)benzamide] results in decreased expression of RMST mRNA (PMID 27188386)
- [NOG protein co-treated with Phenylmercuric Acetate co-treated with the compound co-treated with 4-(5-benzo(1,3)dioxol-5-yl-4-pyridin-2-yl-1H-imidazol-2-yl)benzamide] results in decreased expression of RNASEH1 mRNA (PMID 27188386)
- [NOG protein co-treated with Phenylmercuric Acetate co-treated with the compound co-treated with 4-(5-benzo(1,3)dioxol-5-yl-4-pyridin-2-yl-1H-imidazol-2-yl)benzamide] results in decreased expression of RNASEH2B mRNA (PMID 27188386)
- [NOG protein co-treated with Phenylmercuric Acetate co-treated with the compound co-treated with 4-(5-benzo(1,3)dioxol-5-yl-4-pyridin-2-yl-1H-imidazol-2-yl)benzamide] results in decreased expression of RND2 mRNA (PMID 27188386)
- [NOG protein co-treated with Phenylmercuric Acetate co-treated with the compound co-treated with 4-(5-benzo(1,3)dioxol-5-yl-4-pyridin-2-yl-1H-imidazol-2-yl)benzamide] results in decreased expression of RNF125 mRNA (PMID 27188386)
- [NOG protein co-treated with Phenylmercuric Acetate co-treated with the compound co-treated with 4-(5-benzo(1,3)dioxol-5-yl-4-pyridin-2-yl-1H-imidazol-2-yl)benzamide] results in decreased expression of RNF130 mRNA (PMID 27188386)
- [NOG protein co-treated with Phenylmercuric Acetate co-treated with the compound co-treated with 4-(5-benzo(1,3)dioxol-5-yl-4-pyridin-2-yl-1H-imidazol-2-yl)benzamide] results in decreased expression of RNF135 mRNA (PMID 27188386)
- [NOG protein co-treated with Phenylmercuric Acetate co-treated with the compound co-treated with 4-(5-benzo(1,3)dioxol-5-yl-4-pyridin-2-yl-1H-imidazol-2-yl)benzamide] results in decreased expression of RNF157 mRNA (PMID 27188386)
- [NOG protein co-treated with Phenylmercuric Acetate co-treated with the compound co-treated with 4-(5-benzo(1,3)dioxol-5-yl-4-pyridin-2-yl-1H-imidazol-2-yl)benzamide] results in decreased expression of RNF175 mRNA (PMID 27188386)
- [NOG protein co-treated with Phenylmercuric Acetate co-treated with the compound co-treated with 4-(5-benzo(1,3)dioxol-5-yl-4-pyridin-2-yl-1H-imidazol-2-yl)benzamide] results in decreased expression of RNF32-DT mRNA (PMID 27188386)
- [NOG protein co-treated with Phenylmercuric Acetate co-treated with the compound co-treated with 4-(5-benzo(1,3)dioxol-5-yl-4-pyridin-2-yl-1H-imidazol-2-yl)benzamide] results in decreased expression of ROBO1 mRNA (PMID 27188386)
- [NOG protein co-treated with Phenylmercuric Acetate co-treated with the compound co-treated with 4-(5-benzo(1,3)dioxol-5-yl-4-pyridin-2-yl-1H-imidazol-2-yl)benzamide] results in decreased expression of ROBO2 mRNA (PMID 27188386)
- [NOG protein co-treated with Phenylmercuric Acetate co-treated with the compound co-treated with 4-(5-benzo(1,3)dioxol-5-yl-4-pyridin-2-yl-1H-imidazol-2-yl)benzamide] results in decreased expression of ROBO3 mRNA (PMID 27188386)
- [NOG protein co-treated with Phenylmercuric Acetate co-treated with the compound co-treated with 4-(5-benzo(1,3)dioxol-5-yl-4-pyridin-2-yl-1H-imidazol-2-yl)benzamide] results in decreased expression of ROR1 mRNA (PMID 27188386)
- [NOG protein co-treated with Phenylmercuric Acetate co-treated with the compound co-treated with 4-(5-benzo(1,3)dioxol-5-yl-4-pyridin-2-yl-1H-imidazol-2-yl)benzamide] results in decreased expression of RORB mRNA (PMID 27188386)
- [NOG protein co-treated with Phenylmercuric Acetate co-treated with the compound co-treated with 4-(5-benzo(1,3)dioxol-5-yl-4-pyridin-2-yl-1H-imidazol-2-yl)benzamide] results in decreased expression of RPH3AL mRNA (PMID 27188386)
- [NOG protein co-treated with Phenylmercuric Acetate co-treated with the compound co-treated with 4-(5-benzo(1,3)dioxol-5-yl-4-pyridin-2-yl-1H-imidazol-2-yl)benzamide] results in decreased expression of RPL13A mRNA (PMID 27188386)
- [NOG protein co-treated with Phenylmercuric Acetate co-treated with the compound co-treated with 4-(5-benzo(1,3)dioxol-5-yl-4-pyridin-2-yl-1H-imidazol-2-yl)benzamide] results in decreased expression of RPL22 mRNA (PMID 27188386)
- [NOG protein co-treated with Phenylmercuric Acetate co-treated with the compound co-treated with 4-(5-benzo(1,3)dioxol-5-yl-4-pyridin-2-yl-1H-imidazol-2-yl)benzamide] results in decreased expression of RPL31 mRNA (PMID 27188386)
- [NOG protein co-treated with Phenylmercuric Acetate co-treated with the compound co-treated with 4-(5-benzo(1,3)dioxol-5-yl-4-pyridin-2-yl-1H-imidazol-2-yl)benzamide] results in decreased expression of RPL37 mRNA (PMID 27188386)
- [NOG protein co-treated with Phenylmercuric Acetate co-treated with the compound co-treated with 4-(5-benzo(1,3)dioxol-5-yl-4-pyridin-2-yl-1H-imidazol-2-yl)benzamide] results in decreased expression of RPP25 mRNA (PMID 27188386)
- [NOG protein co-treated with Phenylmercuric Acetate co-treated with the compound co-treated with 4-(5-benzo(1,3)dioxol-5-yl-4-pyridin-2-yl-1H-imidazol-2-yl)benzamide] results in decreased expression of RPRD1A mRNA (PMID 27188386)
- [NOG protein co-treated with Phenylmercuric Acetate co-treated with the compound co-treated with 4-(5-benzo(1,3)dioxol-5-yl-4-pyridin-2-yl-1H-imidazol-2-yl)benzamide] results in decreased expression of RPRD2 mRNA (PMID 27188386)
- [NOG protein co-treated with Phenylmercuric Acetate co-treated with the compound co-treated with 4-(5-benzo(1,3)dioxol-5-yl-4-pyridin-2-yl-1H-imidazol-2-yl)benzamide] results in decreased expression of RPS15A mRNA (PMID 27188386)
- [NOG protein co-treated with Phenylmercuric Acetate co-treated with the compound co-treated with 4-(5-benzo(1,3)dioxol-5-yl-4-pyridin-2-yl-1H-imidazol-2-yl)benzamide] results in decreased expression of RRAGD mRNA (PMID 27188386)
- [NOG protein co-treated with Phenylmercuric Acetate co-treated with the compound co-treated with 4-(5-benzo(1,3)dioxol-5-yl-4-pyridin-2-yl-1H-imidazol-2-yl)benzamide] results in decreased expression of RRM1 mRNA (PMID 27188386)
- [NOG protein co-treated with Phenylmercuric Acetate co-treated with the compound co-treated with 4-(5-benzo(1,3)dioxol-5-yl-4-pyridin-2-yl-1H-imidazol-2-yl)benzamide] results in decreased expression of RSBN1 mRNA (PMID 27188386)
- [NOG protein co-treated with Phenylmercuric Acetate co-treated with the compound co-treated with 4-(5-benzo(1,3)dioxol-5-yl-4-pyridin-2-yl-1H-imidazol-2-yl)benzamide] results in decreased expression of RSF1 mRNA (PMID 27188386)
- [NOG protein co-treated with Phenylmercuric Acetate co-treated with the compound co-treated with 4-(5-benzo(1,3)dioxol-5-yl-4-pyridin-2-yl-1H-imidazol-2-yl)benzamide] results in decreased expression of RSKR mRNA (PMID 27188386)
- [NOG protein co-treated with Phenylmercuric Acetate co-treated with the compound co-treated with 4-(5-benzo(1,3)dioxol-5-yl-4-pyridin-2-yl-1H-imidazol-2-yl)benzamide] results in decreased expression of RSPH9 mRNA (PMID 27188386)
- [NOG protein co-treated with Phenylmercuric Acetate co-treated with the compound co-treated with 4-(5-benzo(1,3)dioxol-5-yl-4-pyridin-2-yl-1H-imidazol-2-yl)benzamide] results in decreased expression of RSPO2 mRNA (PMID 27188386)
- [NOG protein co-treated with Phenylmercuric Acetate co-treated with the compound co-treated with 4-(5-benzo(1,3)dioxol-5-yl-4-pyridin-2-yl-1H-imidazol-2-yl)benzamide] results in decreased expression of RTN1 mRNA (PMID 27188386)
- [NOG protein co-treated with Phenylmercuric Acetate co-treated with the compound co-treated with 4-(5-benzo(1,3)dioxol-5-yl-4-pyridin-2-yl-1H-imidazol-2-yl)benzamide] results in decreased expression of RTN4IP1 mRNA (PMID 27188386)
- [NOG protein co-treated with Phenylmercuric Acetate co-treated with the compound co-treated with 4-(5-benzo(1,3)dioxol-5-yl-4-pyridin-2-yl-1H-imidazol-2-yl)benzamide] results in decreased expression of RTN4R mRNA (PMID 27188386)
- [NOG protein co-treated with Phenylmercuric Acetate co-treated with the compound co-treated with 4-(5-benzo(1,3)dioxol-5-yl-4-pyridin-2-yl-1H-imidazol-2-yl)benzamide] results in decreased expression of RUFY2 mRNA (PMID 27188386)
- [NOG protein co-treated with Phenylmercuric Acetate co-treated with the compound co-treated with 4-(5-benzo(1,3)dioxol-5-yl-4-pyridin-2-yl-1H-imidazol-2-yl)benzamide] results in decreased expression of RWDD2A mRNA (PMID 27188386)
- [NOG protein co-treated with Phenylmercuric Acetate co-treated with the compound co-treated with 4-(5-benzo(1,3)dioxol-5-yl-4-pyridin-2-yl-1H-imidazol-2-yl)benzamide] results in decreased expression of RYR3 mRNA (PMID 27188386)
- [NOG protein co-treated with Phenylmercuric Acetate co-treated with the compound co-treated with 4-(5-benzo(1,3)dioxol-5-yl-4-pyridin-2-yl-1H-imidazol-2-yl)benzamide] results in decreased expression of S100PBP mRNA (PMID 27188386)
- [NOG protein co-treated with Phenylmercuric Acetate co-treated with the compound co-treated with 4-(5-benzo(1,3)dioxol-5-yl-4-pyridin-2-yl-1H-imidazol-2-yl)benzamide] results in decreased expression of SAFB mRNA (PMID 27188386)
- [NOG protein co-treated with Phenylmercuric Acetate co-treated with the compound co-treated with 4-(5-benzo(1,3)dioxol-5-yl-4-pyridin-2-yl-1H-imidazol-2-yl)benzamide] results in decreased expression of SALL1 mRNA (PMID 27188386)
- [NOG protein co-treated with Phenylmercuric Acetate co-treated with the compound co-treated with 4-(5-benzo(1,3)dioxol-5-yl-4-pyridin-2-yl-1H-imidazol-2-yl)benzamide] results in decreased expression of SALL2 mRNA (PMID 27188386)
- [NOG protein co-treated with Phenylmercuric Acetate co-treated with the compound co-treated with 4-(5-benzo(1,3)dioxol-5-yl-4-pyridin-2-yl-1H-imidazol-2-yl)benzamide] results in decreased expression of SALL3 mRNA (PMID 27188386)
- [NOG protein co-treated with Phenylmercuric Acetate co-treated with the compound co-treated with 4-(5-benzo(1,3)dioxol-5-yl-4-pyridin-2-yl-1H-imidazol-2-yl)benzamide] results in decreased expression of SALL4 mRNA (PMID 27188386)
- [NOG protein co-treated with Phenylmercuric Acetate co-treated with the compound co-treated with 4-(5-benzo(1,3)dioxol-5-yl-4-pyridin-2-yl-1H-imidazol-2-yl)benzamide] results in decreased expression of SAMD13 mRNA (PMID 27188386)
- [NOG protein co-treated with Phenylmercuric Acetate co-treated with the compound co-treated with 4-(5-benzo(1,3)dioxol-5-yl-4-pyridin-2-yl-1H-imidazol-2-yl)benzamide] results in decreased expression of SAMD14 mRNA (PMID 27188386)
- [NOG protein co-treated with Phenylmercuric Acetate co-treated with the compound co-treated with 4-(5-benzo(1,3)dioxol-5-yl-4-pyridin-2-yl-1H-imidazol-2-yl)benzamide] results in decreased expression of SAMHD1 mRNA (PMID 27188386)
- [NOG protein co-treated with Phenylmercuric Acetate co-treated with the compound co-treated with 4-(5-benzo(1,3)dioxol-5-yl-4-pyridin-2-yl-1H-imidazol-2-yl)benzamide] results in decreased expression of SCAF4 mRNA (PMID 27188386)
- [NOG protein co-treated with Phenylmercuric Acetate co-treated with the compound co-treated with 4-(5-benzo(1,3)dioxol-5-yl-4-pyridin-2-yl-1H-imidazol-2-yl)benzamide] results in decreased expression of SCAMP1-AS1 mRNA (PMID 27188386)
- [NOG protein co-treated with Phenylmercuric Acetate co-treated with the compound co-treated with 4-(5-benzo(1,3)dioxol-5-yl-4-pyridin-2-yl-1H-imidazol-2-yl)benzamide] results in decreased expression of SCAMP1 mRNA (PMID 27188386)
- [NOG protein co-treated with Phenylmercuric Acetate co-treated with the compound co-treated with 4-(5-benzo(1,3)dioxol-5-yl-4-pyridin-2-yl-1H-imidazol-2-yl)benzamide] results in decreased expression of SCARA3 mRNA (PMID 27188386)
- [NOG protein co-treated with Phenylmercuric Acetate co-treated with the compound co-treated with 4-(5-benzo(1,3)dioxol-5-yl-4-pyridin-2-yl-1H-imidazol-2-yl)benzamide] results in decreased expression of SCN4B mRNA (PMID 27188386)
- [NOG protein co-treated with Phenylmercuric Acetate co-treated with the compound co-treated with 4-(5-benzo(1,3)dioxol-5-yl-4-pyridin-2-yl-1H-imidazol-2-yl)benzamide] results in decreased expression of SCN7A mRNA (PMID 27188386)
- [NOG protein co-treated with Phenylmercuric Acetate co-treated with the compound co-treated with 4-(5-benzo(1,3)dioxol-5-yl-4-pyridin-2-yl-1H-imidazol-2-yl)benzamide] results in decreased expression of SCOC-AS1 mRNA (PMID 27188386)
- [NOG protein co-treated with Phenylmercuric Acetate co-treated with the compound co-treated with 4-(5-benzo(1,3)dioxol-5-yl-4-pyridin-2-yl-1H-imidazol-2-yl)benzamide] results in decreased expression of SCUBE2 mRNA (PMID 27188386)
- [NOG protein co-treated with Phenylmercuric Acetate co-treated with the compound co-treated with 4-(5-benzo(1,3)dioxol-5-yl-4-pyridin-2-yl-1H-imidazol-2-yl)benzamide] results in decreased expression of SDHAF4 mRNA (PMID 27188386)
- [NOG protein co-treated with Phenylmercuric Acetate co-treated with the compound co-treated with 4-(5-benzo(1,3)dioxol-5-yl-4-pyridin-2-yl-1H-imidazol-2-yl)benzamide] results in decreased expression of SEC14L5 mRNA (PMID 27188386)
- [NOG protein co-treated with Phenylmercuric Acetate co-treated with the compound co-treated with 4-(5-benzo(1,3)dioxol-5-yl-4-pyridin-2-yl-1H-imidazol-2-yl)benzamide] results in decreased expression of SEC24B-AS1 mRNA (PMID 27188386)
- [NOG protein co-treated with Phenylmercuric Acetate co-treated with the compound co-treated with 4-(5-benzo(1,3)dioxol-5-yl-4-pyridin-2-yl-1H-imidazol-2-yl)benzamide] results in decreased expression of SELENBP1 mRNA (PMID 27188386)
- [NOG protein co-treated with Phenylmercuric Acetate co-treated with the compound co-treated with 4-(5-benzo(1,3)dioxol-5-yl-4-pyridin-2-yl-1H-imidazol-2-yl)benzamide] results in decreased expression of SELENOM mRNA (PMID 27188386)
- [NOG protein co-treated with Phenylmercuric Acetate co-treated with the compound co-treated with 4-(5-benzo(1,3)dioxol-5-yl-4-pyridin-2-yl-1H-imidazol-2-yl)benzamide] results in decreased expression of SELENOW mRNA (PMID 27188386)
- [NOG protein co-treated with Phenylmercuric Acetate co-treated with the compound co-treated with 4-(5-benzo(1,3)dioxol-5-yl-4-pyridin-2-yl-1H-imidazol-2-yl)benzamide] results in decreased expression of SEMA3G mRNA (PMID 27188386)
- [NOG protein co-treated with Phenylmercuric Acetate co-treated with the compound co-treated with 4-(5-benzo(1,3)dioxol-5-yl-4-pyridin-2-yl-1H-imidazol-2-yl)benzamide] results in decreased expression of SEMA4C mRNA (PMID 27188386)
- [NOG protein co-treated with Phenylmercuric Acetate co-treated with the compound co-treated with 4-(5-benzo(1,3)dioxol-5-yl-4-pyridin-2-yl-1H-imidazol-2-yl)benzamide] results in decreased expression of SEMA4D mRNA (PMID 27188386)
- [NOG protein co-treated with Phenylmercuric Acetate co-treated with the compound co-treated with 4-(5-benzo(1,3)dioxol-5-yl-4-pyridin-2-yl-1H-imidazol-2-yl)benzamide] results in decreased expression of SEMA5B mRNA (PMID 27188386)
- [NOG protein co-treated with Phenylmercuric Acetate co-treated with the compound co-treated with 4-(5-benzo(1,3)dioxol-5-yl-4-pyridin-2-yl-1H-imidazol-2-yl)benzamide] results in decreased expression of SEMA6B mRNA (PMID 27188386)
- [NOG protein co-treated with Phenylmercuric Acetate co-treated with the compound co-treated with 4-(5-benzo(1,3)dioxol-5-yl-4-pyridin-2-yl-1H-imidazol-2-yl)benzamide] results in decreased expression of SENP6 mRNA (PMID 27188386)
- [NOG protein co-treated with Phenylmercuric Acetate co-treated with the compound co-treated with 4-(5-benzo(1,3)dioxol-5-yl-4-pyridin-2-yl-1H-imidazol-2-yl)benzamide] results in decreased expression of SEPTIN4 mRNA (PMID 27188386)
- [NOG protein co-treated with Phenylmercuric Acetate co-treated with the compound co-treated with 4-(5-benzo(1,3)dioxol-5-yl-4-pyridin-2-yl-1H-imidazol-2-yl)benzamide] results in decreased expression of SEPTIN6 mRNA (PMID 27188386)
- [NOG protein co-treated with Phenylmercuric Acetate co-treated with the compound co-treated with 4-(5-benzo(1,3)dioxol-5-yl-4-pyridin-2-yl-1H-imidazol-2-yl)benzamide] results in decreased expression of SERAC1 mRNA (PMID 27188386)
- [NOG protein co-treated with Phenylmercuric Acetate co-treated with the compound co-treated with 4-(5-benzo(1,3)dioxol-5-yl-4-pyridin-2-yl-1H-imidazol-2-yl)benzamide] results in decreased expression of SERPINB1 mRNA (PMID 27188386)
- [NOG protein co-treated with Phenylmercuric Acetate co-treated with the compound co-treated with 4-(5-benzo(1,3)dioxol-5-yl-4-pyridin-2-yl-1H-imidazol-2-yl)benzamide] results in decreased expression of SERPING1 mRNA (PMID 27188386)
- [NOG protein co-treated with Phenylmercuric Acetate co-treated with the compound co-treated with 4-(5-benzo(1,3)dioxol-5-yl-4-pyridin-2-yl-1H-imidazol-2-yl)benzamide] results in decreased expression of SEZ6L2 mRNA (PMID 27188386)
- [NOG protein co-treated with Phenylmercuric Acetate co-treated with the compound co-treated with 4-(5-benzo(1,3)dioxol-5-yl-4-pyridin-2-yl-1H-imidazol-2-yl)benzamide] results in decreased expression of SEZ6L mRNA (PMID 27188386)
- [NOG protein co-treated with Phenylmercuric Acetate co-treated with the compound co-treated with 4-(5-benzo(1,3)dioxol-5-yl-4-pyridin-2-yl-1H-imidazol-2-yl)benzamide] results in decreased expression of SEZ6 mRNA (PMID 27188386)
- [NOG protein co-treated with Phenylmercuric Acetate co-treated with the compound co-treated with 4-(5-benzo(1,3)dioxol-5-yl-4-pyridin-2-yl-1H-imidazol-2-yl)benzamide] results in decreased expression of SFI1 mRNA (PMID 27188386)
- [NOG protein co-treated with Phenylmercuric Acetate co-treated with the compound co-treated with 4-(5-benzo(1,3)dioxol-5-yl-4-pyridin-2-yl-1H-imidazol-2-yl)benzamide] results in decreased expression of SFMBT1 mRNA (PMID 27188386)
- [NOG protein co-treated with Phenylmercuric Acetate co-treated with the compound co-treated with 4-(5-benzo(1,3)dioxol-5-yl-4-pyridin-2-yl-1H-imidazol-2-yl)benzamide] results in decreased expression of SFRP1 mRNA (PMID 27188386)
- [NOG protein co-treated with Phenylmercuric Acetate co-treated with the compound co-treated with 4-(5-benzo(1,3)dioxol-5-yl-4-pyridin-2-yl-1H-imidazol-2-yl)benzamide] results in decreased expression of SFRP2 mRNA (PMID 27188386)
- [NOG protein co-treated with Phenylmercuric Acetate co-treated with the compound co-treated with 4-(5-benzo(1,3)dioxol-5-yl-4-pyridin-2-yl-1H-imidazol-2-yl)benzamide] results in decreased expression of SGCB mRNA (PMID 27188386)
- [NOG protein co-treated with Phenylmercuric Acetate co-treated with the compound co-treated with 4-(5-benzo(1,3)dioxol-5-yl-4-pyridin-2-yl-1H-imidazol-2-yl)benzamide] results in decreased expression of SGO1 mRNA (PMID 27188386)
- [NOG protein co-treated with Phenylmercuric Acetate co-treated with the compound co-treated with 4-(5-benzo(1,3)dioxol-5-yl-4-pyridin-2-yl-1H-imidazol-2-yl)benzamide] results in decreased expression of SGSM3 mRNA (PMID 27188386)
- [NOG protein co-treated with Phenylmercuric Acetate co-treated with the compound co-treated with 4-(5-benzo(1,3)dioxol-5-yl-4-pyridin-2-yl-1H-imidazol-2-yl)benzamide] results in decreased expression of SH2D5 mRNA (PMID 27188386)
- [NOG protein co-treated with Phenylmercuric Acetate co-treated with the compound co-treated with 4-(5-benzo(1,3)dioxol-5-yl-4-pyridin-2-yl-1H-imidazol-2-yl)benzamide] results in decreased expression of SH3GL2 mRNA (PMID 27188386)
- [NOG protein co-treated with Phenylmercuric Acetate co-treated with the compound co-treated with 4-(5-benzo(1,3)dioxol-5-yl-4-pyridin-2-yl-1H-imidazol-2-yl)benzamide] results in decreased expression of SHANK3 mRNA (PMID 27188386)
- [NOG protein co-treated with Phenylmercuric Acetate co-treated with the compound co-treated with 4-(5-benzo(1,3)dioxol-5-yl-4-pyridin-2-yl-1H-imidazol-2-yl)benzamide] results in decreased expression of SHISA2 mRNA (PMID 27188386)
- [NOG protein co-treated with Phenylmercuric Acetate co-treated with the compound co-treated with 4-(5-benzo(1,3)dioxol-5-yl-4-pyridin-2-yl-1H-imidazol-2-yl)benzamide] results in decreased expression of SHISA6 mRNA (PMID 27188386)
- [NOG protein co-treated with Phenylmercuric Acetate co-treated with the compound co-treated with 4-(5-benzo(1,3)dioxol-5-yl-4-pyridin-2-yl-1H-imidazol-2-yl)benzamide] results in decreased expression of SHISAL1 mRNA (PMID 27188386)
- [NOG protein co-treated with Phenylmercuric Acetate co-treated with the compound co-treated with 4-(5-benzo(1,3)dioxol-5-yl-4-pyridin-2-yl-1H-imidazol-2-yl)benzamide] results in decreased expression of SIN3A mRNA (PMID 27188386)
- [NOG protein co-treated with Phenylmercuric Acetate co-treated with the compound co-treated with 4-(5-benzo(1,3)dioxol-5-yl-4-pyridin-2-yl-1H-imidazol-2-yl)benzamide] results in decreased expression of SINHCAF mRNA (PMID 27188386)
- [NOG protein co-treated with Phenylmercuric Acetate co-treated with the compound co-treated with 4-(5-benzo(1,3)dioxol-5-yl-4-pyridin-2-yl-1H-imidazol-2-yl)benzamide] results in decreased expression of SIX3-AS1 mRNA (PMID 27188386)
- [NOG protein co-treated with Phenylmercuric Acetate co-treated with the compound co-treated with 4-(5-benzo(1,3)dioxol-5-yl-4-pyridin-2-yl-1H-imidazol-2-yl)benzamide] results in decreased expression of SIX3 mRNA (PMID 27188386)
- [NOG protein co-treated with Phenylmercuric Acetate co-treated with the compound co-treated with 4-(5-benzo(1,3)dioxol-5-yl-4-pyridin-2-yl-1H-imidazol-2-yl)benzamide] results in decreased expression of SIX5 mRNA (PMID 27188386)
- [NOG protein co-treated with Phenylmercuric Acetate co-treated with the compound co-treated with 4-(5-benzo(1,3)dioxol-5-yl-4-pyridin-2-yl-1H-imidazol-2-yl)benzamide] results in decreased expression of SKIDA1 mRNA (PMID 27188386)
- [NOG protein co-treated with Phenylmercuric Acetate co-treated with the compound co-treated with 4-(5-benzo(1,3)dioxol-5-yl-4-pyridin-2-yl-1H-imidazol-2-yl)benzamide] results in decreased expression of SKP2 mRNA (PMID 27188386)
- [NOG protein co-treated with Phenylmercuric Acetate co-treated with the compound co-treated with 4-(5-benzo(1,3)dioxol-5-yl-4-pyridin-2-yl-1H-imidazol-2-yl)benzamide] results in decreased expression of SLAIN1 mRNA (PMID 27188386)
- [NOG protein co-treated with Phenylmercuric Acetate co-treated with the compound co-treated with 4-(5-benzo(1,3)dioxol-5-yl-4-pyridin-2-yl-1H-imidazol-2-yl)benzamide] results in decreased expression of SLAIN2 mRNA (PMID 27188386)
- [NOG protein co-treated with Phenylmercuric Acetate co-treated with the compound co-treated with 4-(5-benzo(1,3)dioxol-5-yl-4-pyridin-2-yl-1H-imidazol-2-yl)benzamide] results in decreased expression of SLC16A2 mRNA (PMID 27188386)
- [NOG protein co-treated with Phenylmercuric Acetate co-treated with the compound co-treated with 4-(5-benzo(1,3)dioxol-5-yl-4-pyridin-2-yl-1H-imidazol-2-yl)benzamide] results in decreased expression of SLC16A5 mRNA (PMID 27188386)
- [NOG protein co-treated with Phenylmercuric Acetate co-treated with the compound co-treated with 4-(5-benzo(1,3)dioxol-5-yl-4-pyridin-2-yl-1H-imidazol-2-yl)benzamide] results in decreased expression of SLC16A9 mRNA (PMID 27188386)
- [NOG protein co-treated with Phenylmercuric Acetate co-treated with the compound co-treated with 4-(5-benzo(1,3)dioxol-5-yl-4-pyridin-2-yl-1H-imidazol-2-yl)benzamide] results in decreased expression of SLC18A2 mRNA (PMID 27188386)
- [NOG protein co-treated with Phenylmercuric Acetate co-treated with the compound co-treated with 4-(5-benzo(1,3)dioxol-5-yl-4-pyridin-2-yl-1H-imidazol-2-yl)benzamide] results in decreased expression of SLC1A2 mRNA (PMID 27188386)
- [NOG protein co-treated with Phenylmercuric Acetate co-treated with the compound co-treated with 4-(5-benzo(1,3)dioxol-5-yl-4-pyridin-2-yl-1H-imidazol-2-yl)benzamide] results in decreased expression of SLC1A6 mRNA (PMID 27188386)
- [NOG protein co-treated with Phenylmercuric Acetate co-treated with the compound co-treated with 4-(5-benzo(1,3)dioxol-5-yl-4-pyridin-2-yl-1H-imidazol-2-yl)benzamide] results in decreased expression of SLC25A21-AS1 mRNA (PMID 27188386)
- [NOG protein co-treated with Phenylmercuric Acetate co-treated with the compound co-treated with 4-(5-benzo(1,3)dioxol-5-yl-4-pyridin-2-yl-1H-imidazol-2-yl)benzamide] results in decreased expression of SLC25A27 mRNA (PMID 27188386)

Compound: dorsomorphin (MeSH C516138)
